MNXR118225: reaction in the MetaNetX namespace

Reaction: formaldehyde + 2 H(+) + 2 4-hydroxycoumarin = dicoumarol + H2O
Mass and charge balanced.
Compounds:
- formaldehyde (MNXM1364673; chebi:16842), CH2O, charge 0, SMILES [H]C([H])=O
- H(+) (MNXM1; mnx:PROTON), H, charge 1, SMILES [H+]
- 4-hydroxycoumarin (MNXM729045; chebi:77858), C9H5O3, charge -1, SMILES O=C1C=C([O-])C2=C(C=CC=C2)O1
- dicoumarol (MNXM50554; chebi:4513), C19H12O6, charge 0, SMILES O=C1OC2=CC=CC=C2C(O)=C1CC1=C(O)C2=CC=CC=C2OC1=O
- H2O (WATER; mnx:WATER), H2O, charge 0, SMILES [H]O[H]

The same reaction in each source database:
- MetaCyc RXN-13647: 2 4-hydroxycoumarin + formaldehyde => dicoumarol + H2O
- ModelSEED rxn42375: Formaldehyde + 2 4-coumarinol = H2O + Dicumarol
